Pathway figure: A, The GI-FKF1-CDF1 module during flowering in Arabidopsis
Paper: The Multiple Signals That Control Tuber Formation. David J. Hannapel, et al. Plant Physiol. 2017 Jun;174(2):845-856. PMC5462066, F1
Automatic matches of the figure's words to Homo sapiens gene names (unchecked): CCA1

Caption: A, The GI-FKF1-CDF1 module during flowering in Arabidopsis. When CDF1 binds to the GI/FKF1 complex in the leaf, its degradation is facilitated and the floral pathway is enhanced. CDF1 inhibits both CO and FT transcription. In Arabidopsis, blue light perceived by FKF1 is required to stabilize the GI and FKF1 complex (lightening flash), so that longer inductive photoperiods cause enhanced accumulation of the GI-FKF1 complex and increased CO and FT mRNA levels. FKF1 controls the interaction with GI by absorbing blue light through its LOV domain. Phytochrome B signaling in response to also promotes CO stability (lightening flash), whereas red light destabilizes CO protein. The PRR proteins repress CDF1 transcription, whereas the clock proteins CIRCADIAN CLOCK ASSOCIATED1 (CCA1) and LATE ELONGATED HYPOCOTYL (LHY) activate it (revised from ; with permission of the authors). PRR, PSEUDO-RESPONSE REGULATOR. B, The regulatory network of BEL5, CDF1, and SP6A during the onset of tuberization in potato. In potato leaves, the GI/FKF1/CDF1 complex (blue dashed oval) functions to degrade CDF1 and delay tuber signaling. When CDF1 is available, it represses CO activity, leading to conditions favorable for tuberization. Low levels of blue and red light induce BEL5 in leaves (lightening flash). BEL5 then transcriptionally activates (red arrows) CDF1 and SP6A. CDF1 blocks CO, releasing its repressive effect on both SP6A and BEL5. Under , CONSTANS-LIKE1 (StCOL1/StCO2) stability is enhanced through phytochrome B activity. COL1 suppresses SP6A through the intermediary activity of a second FT ortholog, SP5G. CO also likely mediates its suppressive effect through a direct interaction with the promoter of StSP6A. In these models, CO represses tuberization but enhances flowering.
